Organism: Homo sapiens

Receptors in cell-cell communication lists:
- KIRREL1 (Kin of IRRE-like protein 1): listed by Cellinker (via LIANA), NicheNet v2
- LRRC4C (Leucine-rich repeat-containing protein 4C): listed by Cellinker (via LIANA), NicheNet v2

Ligand: CORIN
Protein name: Atrial natriuretic peptide-converting enzyme